RalBP1-CCNB1-AP2A-NUMB-EPN1 complex
Homo sapiens, CORUM

RLIP, an effector of the RAL GTPases, is important for the mitotic cdk1 to facilitate the phosphorylation of Epsin. Since the authors did not specify AP2A, we used isoform AP2A1.

Functions: mitotic cell cycle; nucleus; endocytosis
Cell line: HeLa cells
Purification: coimmunoprecipitation
Reference: PMID 12775724

Subunits (5):
- NUMB (NUMB endocytic adaptor protein): Protein numb homolog
- EPN1 (epsin 1): Epsin-1
- AP2A1 (adaptor related protein complex 2 subunit alpha 1): AP-2 complex subunit alpha-1
- RALBP1 (ralA binding protein 1): RalA-binding protein 1
- CCNB1 (cyclin B1): G2/mitotic-specific cyclin-B1
